ERG26 (SGD:S000002969)
GO-CAM causal activity model. Organism: Saccharomyces cerevisiae S288C.

Annotated activities:
- ERG26 has 3-beta-hydroxysteroid dehydrogenase [NAD(P)+]/C4-decarboxylase activity [PMID 9811880]
- ERG26 acts in ergosterol biosynthetic process [PMID 9811880]
Other statements:
- ERG26 (located in endoplasmic reticulum membrane) [PMID 12119386]
- ERG26 (located in endoplasmic reticulum) [PMID 26928762]